CENPX (stimulated by retinoic acid 13 homolog (mouse))
Signalling relations curated in SPIKE. Organism: Homo sapiens.

Member of: MHF (complex)
Upstream: FANCM activates (+) CENPX by physical interaction [Yan 2010, PMID 20347428]
Upstream: MYC activates (+) CENPX by transcription regulation. MYC putative target genes [Zeller 2006, PMID 17093053]